EC 2.7.4.8: guanylate kinase (BRENDA) (part 2 of 3)

Sekulic, N.; Shuvalova, L.; Spangenberg, O.; Konrad, M.; Lavie, A. Structural characterization of the closed conformation of mouse guanylate kinase (2002), J. Biol. Chem., 277, 30236-30243.
Organisms: Mus musculus
Molecular weight: 20000 Da (dynamic light scattering and gel filtration); 22000 Da (calculated)
Crystal structure: crystal structure of a complex with ADP and GMP

Stolworthy, T.S.; Krabbenhoft, E.; Black, M.E. A novel Escherichia coli strain allows functional analysis of guanylate kinase drug resistance and sensitivity (2003), Anal. Biochem., 322, 40-47.
Organisms: Escherichia coli, Escherichia coli TS202A
Protein: guanylate-kinase-deficient [Escherichia coli, Escherichia coli TS202A]
Natural substrates and products: ATP + GMP -> ADP + GDP (signal transduction) [Escherichia coli, Escherichia coli TS202A]
Application: drug development (the guanylate-kinase-deficient Escherichia coli strain relies on the presence of a plasmid-borne, functional guanylate kinase for viability. Such a strain will be beneficial to assess the role of specific amino acids of guanylate kinase in structure, function, drug activation, and drug resistance) [Escherichia coli]
Names used: GMK [Escherichia coli]; guanylate kinase [Escherichia coli]

Olsen, O.; Bredt, D.S. Functional analysis of the nucleotide binding domain of membrane-associated guanylate kinases (2003), J. Biol. Chem., 278, 6873-6878.
Organisms: Rattus norvegicus, Saccharomyces cerevisiae
Natural substrates and products: ATP + GMP -> ADP + GDP (regulation of cellular adhesion and signal transduction at sites of cell-cell contact) [Rattus norvegicus, Saccharomyces cerevisiae]
Substrates and products: ATP + GMP -> ADP + GDP [Saccharomyces cerevisiae]; ATP + GMP -> ADP + GDP (CASK construct has no activity) [Rattus norvegicus]; ATP + GMP -> ADP + GDP (PSD-95 construct has no activity) [Rattus norvegicus]
KM: 0.002 mM for GMP (mutant S35P) [Saccharomyces cerevisiae]; 0.0025 mM for GMP (mutant S35P/D101S) [Saccharomyces cerevisiae]; 0.041 mM for GMP (wildtype) [Saccharomyces cerevisiae]
Specific activity: 2.5 µmol/min/mg (mutant S35P) [Saccharomyces cerevisiae]; 2.5 µmol/min/mg (mutant S35P/D101S) [Saccharomyces cerevisiae]; 1581 µmol/min/mg (wildtype) [Saccharomyces cerevisiae]
Variants: P564S/S631D (PSD-95 construct) [Rattus norvegicus]; S35P (reduced activity) [Saccharomyces cerevisiae]; S35P/D101S (reduced activity) [Saccharomyces cerevisiae]
Cloning: expression in Escherichia coli [Saccharomyces cerevisiae]; PSD-95, containing SH3GK residues 417-724 and CASK, containing SH3GK residues 591-909, expression in Escherichia coli [Rattus norvegicus]
Purification: recombinant protein [Rattus norvegicus, Saccharomyces cerevisiae]
Names used: GK [Rattus norvegicus]; MAGUK [Rattus norvegicus, Saccharomyces cerevisiae]; membrane-associated guanylate kinase [Rattus norvegicus, Saccharomyces cerevisiae]; YGK [Saccharomyces cerevisiae]

Hible, G.; Renault, L.; Schaeffer, F.; Christova, P.; Zoe Radulescu, A.; Evrin, C.; Gilles, A.M.; Cherfils, J. Calorimetric and crystallographic analysis of the oligomeric structure of Escherichia coli GMP kinase (2005), J. Mol. Biol., 352, 1044-1059.
Organisms: Escherichia coli
Protein: gmk (P60546)
Natural substrates and products: ATP + dGMP <=> ADP + dGDP; ATP + GMP <=> ADP + GDP
Subunits: hexamer (crystallography); oligomer (x * 23462, thermodynamic analysis, the enzyme is in equilibrium between a dimer and higher order oligomers, whose relative amounts depend on protein concentration, ionic strength, and the presence of ATP)
Molecular weight: 23460 Da (monomer, electrospray ionization-mass spectrometry); 23462 Da (x * 23462, thermodynamic analysis, the enzyme is in equilibrium between a dimer and higher order oligomers, whose relative amounts depend on protein concentration, ionic strength, and the presence of ATP)
Storage: -20°C, stable for several months after purification by Blue Sepharose and gel filtration
Cloning: expression in Escherichia coli strain BLI5
Purification: recombinant ecGMPK is purified by a two-step chromatography procedure involving affinity chromatography on Blue Sepharose and gel filtration
Renaturation: complete denaturation of the protein is not reversible due to aggregation at the unfolded state
Names used: ecGMPK; GMP kinase; GMPK

El Omari, K.; Dhaliwal, B.; Lockyer, M.; Charles, I.; Hawkins, A.R.; Stammers, D.K. Structure of Staphylococcus aureus guanylate monophosphate kinase (2006), Acta Crystallogr. Sect. F, F62, 949-953.
Organisms: Staphylococcus aureus
Substrates and products: dGMP + ATP <=> dGDP + ADP (Catalyses reversible phosphoryl transfer from a nucleotide donor to a nucleotide acceptor. Phosphorylation of (d)GMP to (d)GDP using ATP as phosphoryl donor. Guanylate monophosphate kinases are involved in the synthesis of nucleotide precursors, they indirectly modulate the synthesis of DNA and RNA.); GMP + ATP <=> GDP + ADP (Catalyses reversible phosphoryl transfer from a nucleotide donor to a nucleotide acceptor. Phosphorylation of (d)GMP to (d)GDP using ATP as phosphoryl donor. Guanylate monophosphate kinases are involved in the synthesis of nucleotide precursors, they indirectly modulate the synthesis of DNA and RNA.)
Subunits: dimer (One of the two SaGMK dimers within the crystal asymmetric unit has two monomers in different conformations: an open form with a bound sulfate ion (mimicking the beta-phosphate of ATP) and a closed form with bound GMP and sulfate ion. Each monomer is bound through its P-loop to a sulfate ion.)
Molecular weight: 24000 Da (guanylate monophosphate kinase)
Crystal structure: Crystals grown in 20% PEG 3350, 0.2 M LiSO4 and 0.1 M Tris-HCl pH 8.
Names used: guanylate monophosphate kinase; Staphylococcus aureus guanylate monophosphate kinase

Hible, G.; Daalova, P.; Gilles, A.M.; Cherfils, J. Crystal structures of GMP kinase in complex with ganciclovir monophosphate and Ap5G (2006), Biochimie, 88, 1157-1164.
Organisms: Escherichia coli
Protein: gmk (P60546)
Natural substrates and products: dGMP + ATP <=> dGDP + ADP (GMPKs catalyze the reversible phosphorylation of GMP and dGMP to their diphosphate form in the cell using ATP as a preferred phosphate donor.); GMP + ATP <=> GDP + ADP (GMPKs catalyze the reversible phosphorylation of GMP and dGMP to their diphosphate form in the cell using ATP as a preferred phosphate donor.)
Inhibitors (-): Ap5G (Ap5G locks an incompletely closed conformation of the enzyme, in which the adenine moiety is located outside its expected binding site. Instead, it binds at a subunit interface that is unique to the bacterial enzyme, which is in equilibrium between a dimeric and an hexameric form in solution.)
IC50: 0.0005 mM for Ap5G (The crystal structure of EcGMPK in complex with Ap5G solved at 2.5 Å resolution.)
Subunits: hexamer (X-ray diffraction data for EcGMPK in complex with GCV-MP were collected at 100 K from a single crystal on beamline ID23-1 (lambda = 0.980 A) at the European Synchrotron Radiation Facility (Grenoble, France), and is indexed and scaled using XDS and XSCALE to a resolution of 3.16 A. Crystals of EcGMPK GCV-MP belong to space group P41212 and are isomorphous to those of apo-EcGMPK, with 6 molecules related by D3 symmetry in the asymmetric unit. Each monomer was first divided in 3 domains corresponding to the LID, CORE and GMP-binding domains (except for subunit F whose GMP-binding domain is not visible in apo-EcGMPK), which were submitted to rigid body refinement.); GMPKs share a highly conserved structure comprising a GMP-binding domain, a central CORE domain that carries the ATP beta-phosphate binding loop (P-loop) and a LID domain which binds the adenine base of ATP and provides catalytic residues to the phosphoryl transfer reaction.
Crystal structure: vapour diffusion method
Application: medicine (GMPK from bacterial pathogens, in which this enzyme is essential, are potential targets for therapeutic inhibition.)
Names used: apo-EcGMPK; guanosine monophosphate kinase (EcGMPK)

Choi, B.; Zocchi, G. Guanylate kinase, induced fit, and the allosteric spring probe (2007), Biophys. J., 92, 1651-1658.
Organisms: Mycobacterium tuberculosis, Mycobacterium tuberculosis H37Rv
Protein: gmk (P9WKE9) (gmk (P9WKE9): Rv1389c gene) [Mycobacterium tuberculosis]; gmk (P9WKE9) (Rv1389c gene) [Mycobacterium tuberculosis H37Rv]
Reaction and mechanism: ATP + GMP = ADP + GDP (conformational changes and induced-fit reaction mechanism of the allosteric enzyme, overview) [Mycobacterium tuberculosis]
Natural substrates and products: ATP + GMP -> ADP + GDP (guanylate kinase is an essential enzyme) [Mycobacterium tuberculosis, Mycobacterium tuberculosis H37Rv]
Substrates and products: ATP + GMP -> ADP + GDP (upon substrate binding, the LID and nucleotide-monophosphate-binding domains are brought together and toward the CORE with large concerted movements about the alpha3, helix 3, axis) [Mycobacterium tuberculosis, Mycobacterium tuberculosis H37Rv]; guanosine monophosphate + adenosine triphosphate -> guanosine diphosphate + adenosine diphosphate (Guanylate kinase (GK) is an essential enzyme that catalyzes the transfer of a phosphate from adenosine triphosphate (ATP) to guanosine monophosphate (GMP).) [Mycobacterium tuberculosis]; the enzyme forms complexes with DNA [Mycobacterium tuberculosis, Mycobacterium tuberculosis H37Rv]
Cofactors: ATP [Mycobacterium tuberculosis]
KM: detailed reaction kinetics, overview [Mycobacterium tuberculosis]
Post-translational modification: As is evident from the structure, GK has a clamp-like cavity, where the two lobes of the protein close through an ca. 1-nm conformational change upon binding the substrates, most of the conformational motion is induced by GMP binding. The substrates GMP and ATP drive this conformational change through several direct and indirect (via water molecules) interactions that bring the LID and nucleotide-monophosphate-binding domain (herein referred to as NMP-BD) nearer and jointly toward the CORE region, the structure closing in a vise-like motion. In this configuration, the CORE is catalytically active toward phosphoryl transfer, which relies on a residue sequence (the P-loop) that is conserved in kinases. [Mycobacterium tuberculosis]
Cloning: gene Rv1389c [Mycobacterium tuberculosis]
Names used: guanylate kinase [Mycobacterium tuberculosis]

Willmon, C.L.; Krabbenhoft, E.; Black, M.E. A guanylate kinase/HSV-1 thymidine kinase fusion protein enhances prodrug-mediated cell killing (2006), Gene Ther., 13, 1309-1312.
Organisms: Homo sapiens, Mus musculus
Natural substrates and products: aciclovir (ACV-MP) -> ? [Homo sapiens]; ATP + ganciclovir -> ADP + ganciclovir phosphate [Homo sapiens]; dGMP + ATP -> dGDP + ADP [Mus musculus, Homo sapiens]; GMP + ATP -> GDP + ADP [Mus musculus, Homo sapiens]
Substrates and products: ATP + ganciclovir monophosphate -> ADP + ganciclovir-diphosphate [Mus musculus]
KM: 0.025 mM for GMP [Mus musculus]; 0.045-0.054 mM for ganciclovir monophosphate [Mus musculus]
Names used: guanylate kinase [Mus musculus, Homo sapiens]

Sumita, K.; Sato, Y.; Iida, J.; Kawata, A.; Hamano, M.; Hirabayashi, S.; Ohno, K.; Peles, E.; Hata, Y. Synaptic scaffolding molecule (S-SCAM) membrane-associated guanylate kinase with inverted organization (MAGI)-2 is associated with cell adhesion molecules at inhibitory synapses in rat hippocampal neurons (2007), J. Neurochem., 100, 154-166.
Organisms: Rattus norvegicus
Natural substrates and products: synaptic scaffolding molecule, S-SCAM, is a synaptic protein, which harbors five or six PSD-95/Discs large/ZO-1, a guanylate kinase, and two WW domains. S-SCAM is associated with beta-DG and neuroligin 2 at inhibitory synapses, and functions as a linker between the dystrophin glycoprotein complex and the neurexin-neuroligin complex, complex formation analysis, overview
Localisation: membrane; synapse (S-SCAM is associated with beta-dystroglycan and neuroligin 2 at inhibitory synapses, and functions as a linker between the dystrophin glycoprotein complex and the neurexin-neuroligin complex, complex formation analysis, overview)
Source tissue: brain; hippocampus; neuron (from hippocampal, from rat, primary cultured); neuron (primary hippocampal cultured neurons)
Subunits: synaptic scaffolding molecule, S-SCAM, is a synaptic protein, which harbors five or six PSD-95/Discs large/ZO-1, a guanylate kinase, and two WW domains
Cloning: expression of fluorescence-tagged S-SCAM in COS-7 cells
Names used: guanylate kinase (GK)

Abergel, C.; Blanc, G.; Monchois, V.; Renesto, P.; Sigoillot, C.; Ogata, H.; Raoult, D.; Claverie, J.M. Impact of the excision of an ancient repeat insertion on Rickettsia conorii guanylate kinase activity (2006), Mol. Biol. Evol., 23, 2112-2122.
Organisms: Rickettsia conorii
Protein: gmk (Q92GC9)
Substrates and products: guanosine monophosphate + adenosine triphosphate <=> guanosine diphosphate + adenosine diphosphate (in the presence of Mg2+)
Metals and ions: Mg2+
KM: 0.0051 mM for guanosine monophosphate; 23.6 mM for Adenosine triphosphate
Specific activity: 999 µmol/min/mg (290 Vmax for adenosine triphosphate (ATP)); 999 µmol/min/mg (92 Vmax for guanosine monophosphate (GMP))
Names used: GMK; guanylate kinase

Reese, M.L.; Dakoji, S.; Bredt, D.S.; Doetsch, V. The guanylate kinase domain of the MAGUK PSD-95 binds dynamically to a conserved motif in MAP1a (2007), Nat. Struct. Mol. Biol., 14, 155-163.
Organisms: Rattus norvegicus
Substrates and products: guanylate kinase binds a fragment of microtubule-associated protein-1a, i.e. MAP1a, in the GMP-binding site, the minimal GK binding site comprised by residues 1862-1878. MAP1a, which helps remodel the microtubule cytoskeleton in an activity-dependent manner, a is a common binding partner of PSD-95 GK and binds GK in an extended conformation, PSD-95 GK ligand consensus is not strongly constrained, binding via binding intermediate, structure, molecular dynamics simulation, overview
Source tissue: neuron (from mammalian)
Variants: construction of mutant PSD-95 SH3-GK which contains a deleterious point mutation in the C-terminal SH3 domain
Subunits: structural model of microtubule-associated protein-1a. Domain organization of neuronal MAGUKs, overview
Cloning: expression of GFP-tagged enzyme in COS cells, expression of His6-tagged and GST-tagged PSD-95 SH3-GK in Escherichia coli strain BL21(DE3)
Purification: recombinant His6-tagged PSD-95 SH3-GK from Escherichia coli strain BL21(DE3) by nickel affinity chromatography, recombinant GST-tagged PSD-95 SH3-GK from Escherichia coli strain BL21(DE3) by glutathione affinity chromatography
Names used: guanylate kinase; MAGUK PSD-95; MAGUKs; membrane-associated guanylate kinases; postsynaptic density protein-95 SH3 GK; PSD-95 GK

Kandeel, M.; Nakanishi, M.; Ando, T.; El-Shazly, K.; Yosef, T.; Ueno, Y.; Kitade, Y. Molecular cloning, expression, characterization and mutation of Plasmodium falciparum guanylate kinase (2008), Mol. Biochem. Parasitol., 159, 130-133.
Organisms: Plasmodium falciparum
Natural substrates and products: ATP + GMP -> ADP + GDP
Substrates and products: ATP + AMP -> ADP + ADP (very low activity with AMP); ATP + dGMP -> ADP + dGDP (low activity, dGMP acts also as inhibitor); no activity with CMP, dTMP, dAMP, dCMP, and UMP
Inhibitors (-): AMP (10-15% inhibition at 5 mM); CMP (10-15% inhibition at 5 mM); dAMP (10-15% inhibition at 5 mM); dCMP (10-15% inhibition at 5 mM); dGMP (competitive versus GMP and mixed-type versus ATP); EDTA (85% inhibition at 3 mM); no inhibition by TMP and by 2-mercaptoethanol up to 5 mM; UMP (10-15% inhibition at 5 mM)
Ki: 0.148 mM for dGMP (versus GMP); 0.4 mM for dGMP (versus ATP)
KM: kinetics of wild-type and mutant enzymes; 0.0222 mM for GMP (wild-type enzyme); 0.0592 mM for GMP (mutant Y76F); 0.0616 mM for GMP (mutant E101D); 0.0731 mM for dGMP (mutant Y76F); 0.0746 mM for dGMP (wild-type enzyme); 0.1816 mM for dGMP (mutant D74A); 0.1894 mM for dGMP (mutant E101D); 0.1933 mM for GMP (mutant D74A); 0.2265 mM for GMP (mutant N103D); 0.2364 mM for dGMP (mutant N103D)
kcat: 2-8 s-1 for dGMP (mutant Y76F); 26.5 s-1 for dGMP (mutant E101D); 26.8 s-1 for dGMP (mutant N103D); 33.1 s-1 for dGMP (mutant D74A); 43 s-1 for dGMP (wild-type enzyme); 848 s-1 for GMP (mutant E101D); 946 s-1 for GMP (wild-type enzyme); 1032 s-1 for GMP (mutant Y76F); 1080 s-1 for GMP (mutant N103D); 1121 s-1 for GMP (mutant D74A)
Specific activity: 30 µmol/min/mg (with substrates ATP and dGMP); 750 µmol/min/mg (with substrate ATP and GMP)
Variants: D74A (site-directed mutagenesis, the mutant shows reduced activity compared to the wild-type enzyme); E101D (site-directed mutagenesis, the mutant shows reduced activity compared to the wild-type enzyme); N103D (site-directed mutagenesis, the mutant shows reduced activity compared to the wild-type enzyme); Y76F (site-directed mutagenesis, the mutant shows reduced activity compared to the wild-type enzyme)
pH optimum: 7.2-7.8
pH range: 6-9
Cloning: DNA and amino acid sequence determination and analysis, sequence comparison

Gardoni, F.; Marcello, E.; Di Luca, M. Postsynaptic density-membrane associated guanylate kinase proteins (PSD-MAGUKs) and their role in CNS disorders (2008), Neuroscience, 158, 324-333.
Organisms: Homo sapiens, Mus musculus, Rattus norvegicus
Natural substrates and products: MAGUKs contain three PSD-95/Discs large/Zona occludens 1, i.e. PDZ, domains, an src-homology 3, i.e. SH3, domain and a C-terminal guanylate kinase domain and play a key role in the regulation of the intracellular trafficking and synaptic localization of ionotropic glutamate receptors. In particular, the postsynaptic density-95-like subfamily of MAGUKs, PSD-MAGUKs, organizes ionotropic glutamate receptors and their associated signaling proteins in the postsynaptic density of the excitatory synapse regulating the strength of synaptic activity. Alterations of PSD-MAGUK protein interaction with N-methyl-D-aspartate, NMDA, receptors regulatory subunits are common events in several CNS disorders, overview, NMDA receptors' synaptic localization and binding to PSD-MAGUK protein family play a key role in the control of downstream signals resulting from receptor activation, physiological function, overview [Mus musculus, Rattus norvegicus]; MAGUKs contain three PSD-95/Discs large/Zona occludens 1, i.e. PDZ, domains, an src-homology 3, i.e. SH3, domain and a C-terminal guanylate kinase domain and play a key role in the regulation of the intracellular trafficking and synaptic localization of ionotropic glutamate receptors. In particular, the postsynaptic density-95-like subfamily of MAGUKs, PSD-MAGUKs, organizes ionotropic glutamate receptors and their associated signaling proteins in the postsynaptic density of the excitatory synapse regulating the strength of synaptic activity. Alterations of PSD-MAGUK protein interaction with N-methyl-D-aspartate, NMDA, receptors regulatory subunits are common events in several CNS disorders, overview. NMDA receptors' synaptic localization and binding to PSD-MAGUK protein family play a key role in the control of downstream signals resulting from receptor activation, physiological function, overview. The enzyme plays a role in excitotoxicity and neurodegenerative disorders, e.g. in Parkinson disease and Alzheimer disease. Physiological functions, detailed overview [Homo sapiens]; the post-synaptic density-95 membrane associated guanylate kinase family of scaffolding proteins, MAGUK, associate with N-methyl-D-aspartate receptor NR2 subunits via their C-terminal glutamate serine, or aspartate/glutamate, valine motifs. N-methyl-D-aspartate receptors are a subclass of ionotropic glutamate receptors that are trafficked and/or clustered at synapses by MAGUK. Receptor binding of PSD variants differin the impact on the stabilisation, turnover and compartmentalisation of N-methyl-D-aspartate receptor subtypes in neurones during development and in the mature brain [Homo sapiens]
Substrates and products: binding of N-methyl-D-aspartate receptors NR2B and NR2A, wild-type and mutant proteins, by PSD variants, overview [Homo sapiens]
Localisation: membrane (post-synaptic density-95 membrane associated, association with N-methyl-D-aspartate receptor NR2 subunits via their C-terminal glutamate serine, aspartate/glutamate, valine motifs) [Homo sapiens]; synapse [Mus musculus, Homo sapiens, Rattus norvegicus]; synapse (post-synaptic density-95 membrane associated) [Homo sapiens]
Source tissue: brain [Mus musculus, Homo sapiens, Rattus norvegicus]; neuron [Mus musculus, Homo sapiens, Rattus norvegicus]
Post-translational modification: phosphoprotein (PSD-MAGUK's major phosphorylation sites, regulation by phosphorylation through Ser/Thr protein kinases and also Tyr-dependent kinases, overview) [Homo sapiens]; phosphoprotein (PSD-MAGUK's major phosphorylation sites, regulation by phosphorylation, through Ser/Thr protein kinases and also Tyr-dependent kinases, overview) [Mus musculus, Rattus norvegicus]
Variants: C3S/C5S (PSD-95aC3S/C5S mutant) [Homo sapiens]
Temperature optimum: 25 °C (assay at) [Homo sapiens]
Cloning: transient expression in HEK293 cells, with N-methyl-D-aspartate receptor, wild-type and mutant, cell surface co-expression [Homo sapiens]
Names used: GUK [Mus musculus, Homo sapiens, Rattus norvegicus]; MAGUK [Mus musculus, Homo sapiens, Rattus norvegicus]; membrane associated guanylate kinase [Homo sapiens]; membrane associated guanylate kinase protein [Mus musculus, Homo sapiens, Rattus norvegicus]; the enzyme belongs to the post-synaptic density-95 membrane associated guanylate kinase, MAGUK, family of scaffolding proteins, [Homo sapiens]; post-synaptic density-95 membrane associated guanylate kinase [Homo sapiens]; PSD-95 MAGUK [Homo sapiens]; PSD-95alpha [Homo sapiens]; PSD-95beta [Homo sapiens]

Sugimoto, H.; Kusumi, K.; Noguchi, K.; Yano, M.; Yoshimura, A.; Iba, K. The rice nuclear gene, VIRESCENT 2, is essential for chloroplast development and encodes a novel type of guanylate kinase targeted to plastids and mitochondria (2007), Plant J., 52, 512-527.
Organisms: Oryza sativa
Protein: nuclear gene VIRESCENT 2 or v2
Natural substrates and products: ATP + dGMP -> ADP + dGDP; ATP + GMP -> ADP + GDP; the cytosolic isozyme is indispensable for the growth and development of plants, but not for chloroplast development, while the plastid/mitochondrial isozyme is is essential for chloroplast differentiation, overview
Localisation: chloroplast (plastid/mitochondrial isozyme); cytosol (cytosolic isozyme); mitochondrion (plastid/mitochondrial isozyme)
Variants: RNAi knockdown of the cytosolic enzyme, a v2 mutant is temperature-sensitive and develops chlorotic leaves at restrictive temperatures, the v2 mutation causes inhibition of chloroplast differentiation; in particular, it disrupts the chloroplast translation machinery during early leaf development
Names used: ATP:GMP phosphotransferase

Gonzalez-Gutierrez, G.; Miranda-Laferte, E.; Nothmann, D.; Schmidt, S.; Neely, A.; Hidalgo, P. The guanylate kinase domain of the beta-subunit of voltage-gated calcium channels suffices to modulate gating (2008), Proc. Natl. Acad. Sci. USA, 105, 14198-14203.
Organisms: Rattus norvegicus
Protein: Cacnb2 (Q8VGC3) (Cacnb2 (Q8VGC3): Cavbeta2a)
Natural substrates and products: the voltage-gated calcium channel beta1b contains a conserved guanylate kinase domain, which is alone recapitulating calcium channel beta-subunit CaVbeta-mediated modulation of channel activation facilitating inactivation of the voltage-gated channel. CaVbeta can switch the inactivation phenotype conferred to CaV2.3 from slow to fast after posttranslational modifications during channel biogenesis, modulation mechanism, overview; the voltage-gated calcium channel beta2a contains a conserved guanylate kinase domain, which is alone recapitulating calcium channel beta-subunit CaVbeta-mediated modulation of channel activation inhibiting inactivation of the voltage-gated channel. CaVbeta can switch the inactivation phenotype conferred to CaV2.3 from slow to fast after posttranslational modifications during channel biogenesis, modulation mechanism, overview
Localisation: membrane
Subunits: dimer (the recombinant refolded CaVbeta2a-GK is essentially a dimer); monomer or dimer (the recombinant and refolded CaVbeta1b-GK is a mixture of dimers and monomers)
Cloning: overexpression of Cavbeta1b in Xenopus laevis oocytes in inclusion bodies; overexpression of Cavbeta2a in Xenopus laevis oocytes in inclusion bodies
Renaturation: recombinant Cavbeta1b after overexpression in inclusion bodies in Xenopus laevis oocytes; recombinant Cavbeta2a from inclusion bodies after overexpression in Xenopus laevis oocytes
Names used: Cavbeta1b; Cavbeta2a; voltage-gated calcium channel beta1b; voltage-gated calcium channel beta2a

Mertlikova-Kaiserova, H.; Rumlova, M.; Tloustova, E.; Prochazkova, E.; Holy, A.; Votruba, I. Point mutations in human guanylate kinase account for acquired resistance to anticancer nucleotide analogue PMEG (2011), Biochem. Pharmacol., 82, 131-138.
Organisms: Homo sapiens
Substrates and products: ATP + GMP -> ADP + GDP
KM: 0.015 mM for GMP (wild type enzyme, in 100 mM TrisHCl buffer pH 7.5, 4 mM ATP, 10 mM MgCl2, 1 mM dithiothreitol, 100 mM KCl, at 30°C); 0.27 mM for GMP (mutant S35N/V168F, in 100 mM TrisHCl buffer pH 7.5, 4 mM ATP, 10 mM MgCl2, 1 mM dithiothreitol, 100 mM KCl, at 30°C)
Function: physiological function (guanylate kinase is the sole molecular target for the development of acquired resistance to the cytotoxic nucleotide 9-[2-(phosphonomethoxyethyl)]-guanine)
Expression: down-regulated (there is an approximately 40% drop in guanylate kinase mRNA expression in cell lines resistant to 9-[2-(phosphonomethoxyethyl)guanine] and 9-[2-(phosphonomethoxyethyl)diaminopurine])
Source tissue: CCRF-CEM cell; T-lymphoblast
Variants: S35N/V168F (the mutations significantly suppress enzyme catalytic activity)
Subunits: x * 22000, SDS-PAGE
Molecular weight: 22000 Da (x * 22000, SDS-PAGE)
Names used: GUK

Zhu, J.; Shang, Y.; Xia, C.; Wang, W.; Wen, W.; Zhang, M. Guanylate kinase domains of the MAGUK family scaffold proteins as specific phospho-protein-binding modules (2011), EMBO J., 30, 4986-4997.
Organisms: Homo sapiens, Rattus norvegicus
Protein: Dlg1 (Q62696) [Rattus norvegicus]
Function: physiological function (the guanylate kinase domain of DLG1/SAP97 binds to asymmetric cell division regulatory protein LGN in a phosphorylation-dependent manner) [Homo sapiens, Rattus norvegicus]
Localisation: membrane [Homo sapiens, Rattus norvegicus]
Crystal structure: SAP97 SH3-guanylate kinase/p-LGN18 complex, hanging drop vapor diffusion method, using 0.2M ammonium nitrate, 20% (w/v) polyethylene glycol 3350 [Homo sapiens, Rattus norvegicus]
Cloning: expressed in Escherichia coli BL21(DE3) cells [Homo sapiens, Rattus norvegicus]
Purification: Ni2+-NTA agarose affinity column chromatography [Rattus norvegicus]; Ni2+-NTA agarose affinity column chromatography and gel filtration [Homo sapiens]
Names used: DLG1/SAP97 [Homo sapiens, Rattus norvegicus]; MAGUK [Homo sapiens, Rattus norvegicus]; membrane-associated guanylate kinase [Homo sapiens, Rattus norvegicus]

Kandeel, M.; Kitade, Y. Binding dynamics and energetic insight into the molecular forces driving nucleotide binding by guanylate kinase (2011), J. Mol. Recognit., 24, 322-332.
Organisms: Plasmodium falciparum
Substrates and products: ATP + dGMP -> ADP + dGDP (dGMP is a poor substrate, the Kcat for dGMP is about 22fold lower than that observed for GMP. The value of kcat/Km for dGMP is at least 70fold lower than that of GMP); ATP + GMP -> ADP + GDP
Cloning: expressed in Escherichia coli JM109 cells
Purification: TALON metal affinity resin column chromatography
Names used: ATP: GMP phosphotransferase; guanosine monophosphate kinase

Dembowski, J.A.; An, P.; Scoulos-Hanson, M.; Yeo, G.; Han, J.; Fu, X.D.; Grabowski, P.J. Alternative splicing of a novel inducible exon diversifies the CASK guanylate kinase domain (2012), J. Nucleic Acids, 2012, 816237.
Organisms: Homo sapiens
Protein: CASK (O14936) (CASK polypeptide, cf. EC 2.7.11.1)
Localisation: membrane
Names used: CASK polypeptide (cf. EC 2.7.11.1, the protein contains a guanylate kinase domain)

Mori, S.; Tezuka, Y.; Arakawa, A.; Handa, N.; Shirouzu, M.; Akiyama, T.; Yokoyama, S. Crystal structure of the guanylate kinase domain from discs large homolog 1 (DLG1/SAP97) (2013), Biochem. Biophys. Res. Commun., 435, 334-338.
Organisms: Homo sapiens
Protein: DLG1 (Q12959)
Function: evolution (DLG1 is a member of the membrane associated guanylate kinase (MAGUK) family of proteins. The GK domains of the MAGUK family proteins are catalytically inactive, and instead are involved in protein-protein interactions); the DLG1 GK structure adopts an open conformation. Structural comparisons of the MAGUK guanylate kinase domains and the guanylate kinase enzyme, overview; physiological function (tumor suppressor discs large homolog 1, i.e. DLG1/SAP97, is involved in the development and regulation of neuronal and immunological synapses. DLG1 is a member of the membrane associated guanylate kinase (MAGUK) family of proteins, which function as molecular scaffolds. The C-terminal guanylate kinase (GK) domain of DLG1 binds peptides with a phosphorylated serine residue. The GK domains of the MAGUK family proteins are catalytically inactive, and instead are involved in protein-protein interactions)
Localisation: membrane; synapse
Crystal structure: purified the GK domain fragment of human DLG1, hanging drop vapor diffusion method, mixing of 6.5 mg/ml protein in 20 mM Tris-HCl buffer, pH 8.0, 150 mM NaCl and 2 mM dithiothreitol, with reservoir solution containing 0.2 M sodium thiocyanate and 22% PEG 3350, 20°C, X-ray diffraction structure determination and analysis at 2.2 A resolution, molecular replacement and selenomethionine single-wavelength anomalous dispersion, using the PSD-95 GK domain, PDB ID 1JXO, as a search model
Cloning: recombinant expression of His-tagged GK domain fragment of human DLG1 in Escherichia coli
Purification: recombinant His-tagged GK domain fragment of human DLG1 from Escherichia coli by anion exchange chromatography and gel filtration. The tag is cleaved by TEV protease

Jain, R.; Khan, N.; Menzel, A.; Rajkovic, I.; Konrad, M.; Techert, S. Insights into open/closed conformations of the catalytically active human guanylate kinase as investigated by small-angle X-ray scattering (2016), Eur. Biophys. J., 45, 81-89.
Organisms: Homo sapiens
Protein: GUK1 (Q16774) (gene GUK1)
Natural substrates and products: ATP + GMP -> ADP + GDP
Cofactors: ATP
Metals and ions: Mg2+ (required)
Inhibitors (-): P1 -(5'-adenosyl)-P5 -(5'-guanosyl)pentaphosphate (a non-hydrolysable bi-substrate analogue)
Function: evolution (GMPK is a member of the family of ATP:NMP phosphoryltransferases, nucleoside monophosphate kinases, NMP kinases, or NMPKs); size and shape of open and closed enzyme GMPK are tracked by SAXS. The binding of substrates GMP and AMPPNP, or Ap5G, or GMP and ADP, results in the compaction of size and shape of human enzyme GMPK. Determination of structural changes between open and completely closed hGMPK conformation, overview. Homology modelling of hGMPK by using the crystal structure of mGMPK's closed conformation, residues 5-194 of 197, as template, PDB ID 1LVG; physiological function (enzyme GMPK plays an important role in the recycling of the secondary messenger cGMP and thereby regulates the supply of guanine nucleotides to various signal transduction pathways. In addition to its physiological roles, GMPK is also required for the intracellular activation of numerous antiviral and anticancer purine nucleoside analog prodrugs)
Subunits: x * 22000, recombinant His6-SUMO-tagged enzyme, SDS-PAGE
Molecular weight: 22000 Da
pH optimum: 7.5 (assay at)
Temperature optimum: 25 °C (assay at)
Cloning: recombinant expression of the N-terminally His6-tagged and SUMO-tagged enzyme in Escherichia coli strain BL21-(DE3)-pLysS
Purification: recombinant N-terminally His6-tagged and SUMO-tagged enzyme from Escherichia coli strain BL21-(DE3)-pLysS by nickel affinity chromatography and gel filtration
Names used: ATP:GMP phosphotransferase; GMPK